MNXR148380: ATP:sedoheptulose 1-phosphotransferase

Reaction: sedoheptulose 1-phosphate (MNXM1101891) + ADP (MNXM40333) = beta-D-sedoheptulopyranose (MNXM1364232) + H(+) (MNXM1) + ATP (MNXM3)
Mass and charge balanced.
Compounds:
- sedoheptulose 1-phosphate (MNXM1101891; chebi:9082), C7H15O10P, charge 0, SMILES O=C(COP(=O)(O)O)[C@@H](O)[C@H](O)[C@H](O)[C@H](O)CO
- ADP (MNXM40333; chebi:456216), C10H12N5O10P2, charge -3, SMILES NC1=NC=NC2=C1N=CN2[C@@H]1O[C@H](COP(=O)([O-])OP(=O)([O-])[O-])[C@@H](O)[C@H]1O
- beta-D-sedoheptulopyranose (MNXM1364232; chebi:27520), C7H14O7, charge 0, SMILES OC[C@H]1O[C@](O)(CO)[C@@H](O)[C@H](O)[C@@H]1O
- H(+) (MNXM1; mnx:PROTON), H, charge 1, SMILES [H+]
- ATP (MNXM3; chebi:30616), C10H12N5O13P3, charge -4, SMILES NC1=NC=NC2=C1N=CN2[C@@H]1O[C@H](COP(=O)([O-])OP(=O)([O-])OP(=O)([O-])[O-])[C@@H](O)[C@H]1O
EC numbers: 2.7.1.3 (ketohexokinase)

The same reaction in each source database:
- KEGG R03819 (ATP:sedoheptulose 1-phosphotransferase): ATP + Sedoheptulose <=> ADP + Sedoheptulose 1-phosphate
- ModelSEED rxn15430 (ATP:sedoheptulose 1-phosphotransferase; R03819): ATP + beta-D-Sedoheptulose = ADP + H+ + Sedoheptulose 1-phosphate
